# LexA regulon

Organism: Lactobacillus helveticus DPC 4571
Source: RegPrecise 3
Regulator type: Transcription factor
Regulation mode: repressor
Size: 8 genes in 5 operons
Method: comparative genomics reconstruction; positions are relative to the first gene's start codon

Regulated operons:
- lexA. Site: TAGAACATTCGTTTGA at -82 (score 4.8). Genes: lexA (lhv_1364): SOS-response regulator and protease LexA, LexA family (EC 3.4.21.88).
- uvrB-uvrA. Site: GCGAAAACACGTTCGT at -86 (score 4.6). Genes: uvrB (lhv_0729): Excinuclease ABC, subunit B; uvrA (lhv_0730): Excinuclease ABC, subunit A.
- addB-addA-dinG. Site: GCGAACAAATGATCAA at -8 (score 4.1). Genes: addB (lhv_1274): ATP-dependent nuclease, subunit B; addA (lhv_1273): ATP-dependent nuclease, subunit A; dinG (lhv_1272): DinG family ATP-dependent helicase.
- recA. Site: TTGAACGTTAGTTTGT at -82 (score 4.1). Genes: recA (lhv_0713): DNA recombinase A.
- xerC. Site: TAAAACATTTGTTCGA at -77 (score 4.9). Genes: xerC (lhv_1253): Site-specific DNA-tyrosine recombinase, XerC.

Biological process: SOS response
Effector: DNA damage
Regulator family: LexA
Regulator locus tag: lhv_1364
Regulog: LexA - Lactobacillaceae
